Complex: Soluble tumor necrosis factor complex
Organism: Homo sapiens
Complex Portal accession: CPX-8826
Also called: Cachectin complex; TNF-alpha complex; Tumor necrosis factor ligand superfamily member 2 (TNF-a) complex; sTNF complex; Tumour necrosis factor complex
Assembly: Homotrimer

Potent pro-inflammatory cytokine capable of exerting pleiotropic effects on a variety of cell types. Belongs to the tumour necrosis factor (TNF) superfamily of type II transmembrane proteins. Mainly secreted by macrophages, T helper 1 and natural killer cells, TNF is expressed on activated macrophages and lymphocytes. Generated as a precursor form known as transmembrane TNF (mTNF, CPX-8931), TACE (ADAM17) cleavage of mTNF results in the release of a soluble form (sTNF, this complex) with the residual cytoplasmic domain of mTNF migrating back into the nucleus of mTNF producing cells. sTNF exerts its functions through either type-1 (TNR1A, P19438) or type-2 (TNR1B, P20333) TNF receptors and while mTNF can act through either receptor type, its activities are mainly mediated through TNR1B, its primary biological target. Both the soluble and the transmembrane forms play a role in inflammatory responses and whilst mTNF exerts its biological function through cell-to-cell contact to moderate inflammation, sTNF, acts at sites remote from the TNF-producing cells to drive inflammation. Both protective and pathogenic, it induces cell death in response to microbial infection but behaves aberrantly when induced as a result of environmental or genetic factors, thereby driving the pathogenesis of inflammatory disorders.

Properties: sTNF, a trimer consisting of 17-kDa monomers, mediates its biological effects through the TNF receptors, TNR1A and TNR1B. mTNF exists as a 26-kDa trimer of uncleaved monomers and binds both TNR1A and TNR1B but its effects are mediated mainly through TNR1B.

Gene Ontology: death receptor agonist activity (GO:0038177); extracellular space (GO:0005615); plasma membrane (GO:0005886); tumor necrosis factor receptor binding (GO:0005164); cellular response to lipopolysaccharide (GO:0071222); necroptotic signaling pathway (GO:0097527); inflammatory response (GO:0006954)

Components:
TNF processed chain (Tumor necrosis factor, UniProt P01375-PRO_0000034424), 3 copies

Disease: Elevated levels of TNF have been reported in both blood and skin lesions of individuals with psoriasis, a chronic inflammatory autoimmune skin disease characterized by complex alterations in epidermal growth and differentiation [EFO:0000676]. TNF is thought to amplify inflammation through facilitating entry of inflammatory cells into lesional skins through induction of adhesion molecules on vascular endothelial cells, stimulating production of other pro-inflammatory mediators by keratinocytes, and activating dermal macrophages and dendritic cells.; High levels of TNF is associated with rheumatoid arthritis (RA) [EFO:0000685]: A chronic, systemic autoimmune disorder characterized by inflammation in the synovial membranes and articular surfaces. High levels of TNF in RA patients is thought to counteract T regulatory (Tregs) suppressive activity.; Both mTNF and sTNF have been implicated in inflammatory bowel disease: A spectrum of small and large bowel inflammatory diseases of unknown etiology. It includes Crohn's disease, ulcerative colitis, and colitis of indeterminate type [EFO:0003767].
Reactome: R-HSA-3371370
PDB structures: 6OOY, 1TNF, 7KP9
Evidence: physical interaction evidence used in manual assertion (ECO:0000353); intact:EBI-2905428
References: PMID 2551905, PMID 33495441, PMID 32518229, PMID 36380021, PMID 33800290, PMID 20194223